Reaction: H2O + O2 + Spermidine <-> H2O2 + Putrescine + 3-Aminopropanal (SABIO-RK)
Pathways: Arginine and proline metabolism; beta-Alanine metabolism; Metabolic pathways
KEGG Reaction: R09077
MetaNetX Reaction: MNXR112523
Rhea Reaction: 25809
MetaCyc Reaction: RXN-12089

Ascaris suum: spermine oxidase (EC 1.5.3.16).
  - O2 + Spermidine + H2O => 3-Aminopropanal + Putrescine + H2O2; rate law Michaelis-Menten; pH 8.5, 37 °C; concentration(Spermidine) 7.5e-05 to 0.005 M, Vmax 5e-08 mol s^-1 g^-1, Km(Spermidine) 0.00066 M
Homo sapiens: spermine oxidase (EC 1.5.3.16), PAOX (Q6QHF9). Source: Metabolic stability of alpha-methylated polyamine derivatives and their use as substitutes for the natural polyamines (PMID 15611107).
  - Spermidine + H2O + O2 => H2O2 + Putrescine + 3-Aminopropanal; tissue liver; recombinant; pH 9.5, 37 °C; concentration(Spermidine) 1e-05 to 0.001 M, Km(Spermidine) 1.5e-05 M, Vmax 1.183e-05 mol s^-1 g^-1
Zea mays: spermine oxidase (EC 1.5.3.16).
  - H2O + Spermidine + O2 => Putrescine + 3-Aminopropanal + H2O2; rate law Competitive inhibition; pH 7, 30 °C; Ki(1,4-Bis(3-aminopropyl)-piperazine) 0.002 M